UDP-N-acetyl-alpha-D-mannosamine(2-) (Homo sapiens): relations recorded in HumanCyc
Pathway Commons derived these pairs by rule from the database's reactions. Any PMIDs belong to those reactions, and may not test the pair.

UDP-N-acetyl-alpha-D-mannosamine(2-) is produced from UDP-N-acetyl-alpha-D-glucosamine(2-).